iYL1228: Tyrosine metabolism
Organism: Klebsiella pneumoniae subsp. pneumoniae MGH 78578
10 reactions and 11 genes.

- 4-Hydroxyphenylacetate [extracellular space] + H+ [extracellular space] <-> 4-Hydroxyphenylacetate [cytosol] + H+ [cytosol]. Ydroxyphenylacetate transport in via proton symporter, encoded by hpaX [KPN_04782].
- 4-Hydroxyphenylacetate + H+ + NADH + O2 -> 3-4-Dihydroxyphenylacetate + H2O + NAD+ in the cytosol. 4 hydroxyphenylacetate 3 monooxygenase nadh (EC 1.14.14.9), encoded by hpaC [KPN_04779] and hpaB [KPN_04780].
- 3-4-Dihydroxyphenylacetate + O2 -> 2-Hydroxy-5-carboxymethylmuconate-Semialdehyde + H+ in the cytosol. 3 4 dihydroxyphenylacetate 2 3 dioxygenase (EC 1.13.11.15), encoded by hpaD [KPN_04786].
- 2-Hydroxy-5-carboxymethylmuconate-Semialdehyde + H2O + NAD+ -> 5-Carboxymethyl-2-hydroxymuconate + 2 H+ + NADH in the cytosol. 4 carboxy 2 hydroxymuconate 6 semialdehyde dehydrogenase (EC 1.1.1.312, 1.2.1.60), encoded by hpaE [KPN_04787].
- 5-Carboxymethyl-2-hydroxymuconate <-> 5-Carboxy-2-oxohept-3-enedioate in the cytosol. 5 carboxymethyl 2 hydroxymuconate delta isomerase (EC 5.3.3.10), encoded by hpaF [KPN_04785].
- 5-Carboxy-2-oxohept-3-enedioate + H+ -> 2-Hydroxyhepta-2-4-dienedioate + CO2 in the cytosol. 5 carboxy 2 oxohept 3 enedioate decarboxylation, encoded by hpaG [KPN_04789].
- 2-Hydroxyhepta-2-4-dienedioate <-> 2-Oxohept-3-ene-1,7-dioate in the cytosol. 2-hydroxyhepta-2,4-diene-1,7-dioate isomerase, encoded by hpaG [KPN_04788].
- 2-Oxohept-3-ene-1,7-dioate + H2O -> 2,4-Dihydroxyhept-2-enedioate in the cytosol. 2-oxo-hept-3-ene-1,7-dioate hydratase (EC 4.2.1.-), encoded by hpaH [KPN_04784].
- 2,4-Dihydroxyhept-2-enedioate -> Pyruvate + Succinic semialdehyde in the cytosol. 2,4-dihydroxyhept-2-ene-1,7-dioic acid aldolase (EC 4.1.2.52), encoded by hpaI [KPN_04783].
- H2O + NAD+ + Succinic semialdehyde -> 2 H+ + NADH + Succinate in the cytosol. Succinate-semialdehyde dehydrogenase (NAD) (EC 1.2.1.16, 1.2.1.24), encoded by gabD [KPN_00256] or KPN_04772.